Reaction catalysed:
- cyclohexanol + NAD(+) = cyclohexanone + NADH + H(+)
Rhea reactions: cyclohexanol + NAD(+) = cyclohexanone + NADH + H(+) (RHEA:10044)
Pathways recorded on its proteins:
- Alcohol metabolism; cyclopentanol degradation; 5-valerolactone from cyclopentanol (2)

Swiss-Prot proteins (4 in 4 organisms):
- Acinetobacter sp. (strain SE19): chnA (Q9F7E0)
- Comamonas sp. (strain NCIMB 9872): cpnA (Q8GAV9)
- Comamonas testosteroni (Pseudomonas testosteroni): cpnA (Q937L4)
- Rhodococcus sp. (strain TK6): chnA (Q6TMA3)

This is EC 1.1.1.245, cyclohexanol dehydrogenase.
Class: Oxidoreductases (EC 1.-.-.-) > Acting on the CH-OH group of donors (EC 1.1.-.-) > With NAD(+) or NADP(+) as acceptor (EC 1.1.1.-)
Comments:
- Also oxidizes some other alicyclic alcohols and diols.
